Class: protein

Ligands:
Approved drug: novobiocin (inhibitor, competitive; pIC50 7.1; escherichia coli; PMID 21693461)
cyclothialidine (inhibitor, competitive; pKi 8.2; escherichia coli; Cyclothialidine competitively inhibits the ATPase activity of DNA gyrase; PMID 7811004)
cyclothialidine (inhibition; escherichia coli; MIC >128 μg/ml; PMID 27620144)

Target: DNA gyrase subunit B
Family: Bacterial protein targets